Reaction: hexanedioyl-CoA + H2O = H(+) + hexanedioate + CoA
Mass and charge balanced.
Compounds:
- hexanedioyl-CoA (MNXM1104115; chebi:76327), C27H39N7O19P3S, charge -5, SMILES CC(C)(COP(=O)([O-])OP(=O)([O-])OC[C@H]1O[C@@H](N2C=NC3=C2N=CN=C3N)[C@H](O)[C@@H]1OP(=O)([O-])[O-])[C@@H](O)C(=O)NCCC(=O)NCCSC(=O)CCCCC(=O)[O-]
- H2O (WATER; mnx:WATER), H2O, charge 0, SMILES [H]O[H]
- H(+) (MNXM1; mnx:PROTON), H, charge 1, SMILES [H+]
- hexanedioate (MNXM2800; chebi:17128), C6H8O4, charge -2, SMILES O=C([O-])CCCCC(=O)[O-]
- CoA (MNXM727276; chebi:57287), C21H32N7O16P3S, charge -4, SMILES CC(C)(COP(=O)([O-])OP(=O)([O-])OC[C@H]1O[C@@H](N2C=NC3=C2N=CN=C3N)[C@H](O)[C@@H]1OP(=O)([O-])[O-])[C@@H](O)C(=O)NCCC(=O)NCCS

The same reaction in each source database:
- BiGG: Coenzyme A + H+ + Adipic acid; hexane-1,6-dioic acid = H2O H2O + Adipoyl-CoA; 5-Carboxypentanoyl-CoA
- Rhea: hexanedioyl-CoA + H2O = hexanedioate + CoA + H(+)
- VMH: Water + adipoylcoa => h + Coenzyme A + adipic acid

Names: Thioesterification of adipoyl coA for release into cytosol

Source identifiers: BiGG ADPCOAPTE, Rhea 40583, VMH ADPCOAPTE
MetaNetX MNXR190603
